Microbial metabolism in diverse environments - Dolosigranulum pigrum in Dolosigranulum pigrum
Subsystem of iDPM21RW: Model of Dolosigranulum pigrum 83VPs KB5 (BioModels MODEL2012220003), a genome-scale metabolic model of Dolosigranulum pigrum. It holds 78 reactions and 64 genes.

reaction | equation | compartment | EC | gene rule | PMID
6 hydroxynicotinic acid monooxygenase | 2 H+ + NADH + O2 + 6-Hydroxynicotinate -> CO2 + H2O + NAD+ + 2,5-Dihydroxypyridine | cytosol | 1.14.13.114 | - | -
2 5 dihydroxypyridine dioxygenase | O2 + 2,5-Dihydroxypyridine -> H+ + N-Formyl maleamic acid | cytosol | 1.13.11.9 | - | -
N Formyl maleate deformylase | H2O + N-Formyl maleamic acid -> Formate + H+ + Maleamate | cytosol | 3.5.1.106 | - | -
Formate-tetrahydrofolate ligase | ATP + Formate + 5,6,7,8-Tetrahydrofolate -> 10-Formyltetrahydrofolate + ADP + Phosphate | cytosol | 6.3.4.3 | WP_111949608.1 or WP_143332981.1 | -
Methenyltetrahydrofolate cyclohydrolase | H2O + 5,10-Methenyltetrahydrofolate <-> 10-Formyltetrahydrofolate + H+ | cytosol | 3.5.4.9 | WP_111949608.1 or WP_111951207.1 or WP_143332981.1 | -
Pyrazinamidase | H2O + Maleamate -> Ammonium + Maleate | cytosol | 3.5.1.107 | WP_112767618.1 | -
Maleate cis trans isomerase | Maleate <-> Fumarate | cytosol | 5.2.1.1 | - | -
Fumarase | Fumarate + H2O <-> L-Malate | cytosol | 4.2.1.2 | WP_143332983.1 | -
Malic enzyme (NAD) | L-Malate + NAD+ -> CO2 + NADH + Pyruvate | cytosol | 1.1.1.39, 1.1.1.38 | WP_143333649.1 | -
L-lactate dehydrogenase | L-Lactate + NAD+ <-> H+ + NADH + Pyruvate | cytosol | 1.1.1.27 | WP_004635074.1 | -
Pyruvate carboxylase | ATP + Bicarbonate + Pyruvate -> ADP + H+ + Oxaloacetate + Phosphate | cytosol | 6.4.1.1 | WP_143333872.1 | -
Pyruvate dehydrogenase | CoA + NAD+ + Pyruvate -> Acetyl-CoA + CO2 + NADH | cytosol | 1.2.4.1, 1.2.1.-, 1.2.1.51, 2.3.1.12, 1.8.1.4 | WP_143333137.1 or (WP_004635707.1 and WP_111950218.1 and WP_143333583.1) or (WP_004635706.1 and WP_004635707.1 and WP_111950218.1 and WP_143333583.1) | -
Acetyl-CoA C-acetyltransferase | 2 Acetyl-CoA <-> Acetoacetyl-CoA + CoA | cytosol | 2.3.1.9 | WP_143333054.1 or WP_143333907.1 | -
3-hydroxyacyl-CoA dehydrogenase (acetoacetyl-CoA) | Acetoacetyl-CoA + H+ + NADH <-> (S)-3-Hydroxybutanoyl-CoA + NAD+ | cytosol | 1.1.1.35 | WP_112778781.1 | -
3-hydroxyacyl-CoA dehydratase (3-hydroxybutanoyl-CoA) | (S)-3-Hydroxybutanoyl-CoA <-> Crotonoyl-CoA + H2O | cytosol | 4.2.1.55, 4.2.1.150, 4.2.1.17 | WP_112778781.1 | -
Acyl-CoA dehydrogenase (butanoyl-CoA) | Crotonoyl-CoA + H+ + NADH -> Butanoyl-CoA + NAD+ | cytosol | 1.3.99.2, 1.3.1.44 | WP_143333530.1 | -
Acetaldehyde dehydrogenase (acetylating) | Acetaldehyde + CoA + NAD+ <-> Acetyl-CoA + H+ + NADH | cytosol | 1.2.1.10 | WP_112788999.1 or WP_143333867.1 | -
Acetyl-CoA carboxylase | Acetyl-CoA + ATP + Bicarbonate -> ADP + H+ + Malonyl-CoA + Phosphate | cytosol | 6.4.1.2 | WP_112779027.1 or WP_143333039.1 or (WP_112779027.1 and WP_143333038.1) or (WP_112779027.1 and WP_143333039.1) or (WP_112779026.1 and WP_112779027.1 and WP_143333039.1) or (WP_112779027.1 and WP_143333038.1 and WP_143333039.1) | -
Phosphotransacetylase | Acetyl-CoA + Phosphate <-> Acetyl phosphate + CoA | cytosol | 2.3.1.8 | WP_143333768.1 | -
Acetate kinase | Acetate + ATP <-> Acetyl phosphate + ADP | cytosol | 2.7.2.15, 2.7.2.1 | WP_077862727.1 | -
Serine O-acetyltransferase | Acetyl-CoA + L-Serine <-> O-Acetyl-L-serine + CoA | cytosol | 2.3.1.30 | WP_077862601.1 | -
Pyruvate formate lyase | CoA + Pyruvate -> Acetyl-CoA + Formate | cytosol | 2.3.1.54 | WP_111950428.1 or WP_112790173.1 | -
Pyruvate flavodoxin oxidoreductase | CoA + H+ + Pyruvate + Flavodoxin (oxidized) - obsolete -> Acetyl-CoA + CO2 + Flavodoxin (reduced) - obsolete | cytosol | 1.2.7.-, 1.2.7.1 | - | -
Malic enzyme (NADP) | L-Malate + NADP+ -> CO2 + NADPH + Pyruvate | cytosol | 1.1.1.40 | WP_143333649.1 | -
Benzoate CoA ligase | ATP + CoA + 4 H+ + Benzoate -> AMP + Diphosphate + Benzoyl-CoA | cytosol | 6.2.1.25 | - | -
Carbamate kinase | ATP + CO2 + Ammonium <-> ADP + Carbamoyl phosphate + 2 H+ | cytosol | 2.7.2.2 | WP_004634731.1 | -
Dihydroxyacetone kinase | ATP + Dihydroxyacetone -> ADP + Dihydroxyacetone phosphate + H+ | cytosol | 2.7.1.29 | WP_004634720.1 or WP_112787558.1 | -
Fructose-bisphosphate aldolase | D-Fructose 1,6-bisphosphate <-> Dihydroxyacetone phosphate + Glyceraldehyde 3-phosphate | cytosol | 4.1.2.13 | WP_004634719.1 or WP_004634742.1 | -
D Fructose 1 phosphate D glyceraldehyde 3 phosphate lyase | D-Fructose 1-phosphate <-> Dihydroxyacetone phosphate + D-Glyceraldehyde | cytosol | 4.1.2.13 | WP_004634742.1 | -
Sedoheptulose 1,7-bisphosphate D-glyceraldehyde-3-phosphate-lyase | Sedoheptulose 1,7-bisphosphate <-> Dihydroxyacetone phosphate + D-Erythrose 4-phosphate | cytosol | 4.1.2.13, 4.1.2.- | WP_004634719.1 | -
Methylglyoxal synthase | Dihydroxyacetone phosphate -> Methylglyoxal + Phosphate | cytosol | 4.2.3.3 | WP_077863063.1 (can also be spontaneous) | -
Rhamnulose-1-phosphate aldolase | L-Rhamnulose 1-phosphate <-> Dihydroxyacetone phosphate + L-Lactaldehyde | cytosol | 4.1.2.19 | - | -
Triose-phosphate isomerase | Dihydroxyacetone phosphate <-> Glyceraldehyde 3-phosphate | cytosol | 5.3.1.1 | WP_077863339.1 or WP_143333117.1 | -
Glyceraldehyde-3-phosphate dehydrogenase | Glyceraldehyde 3-phosphate + NAD+ + Phosphate <-> 3-Phospho-D-glyceroyl phosphate + H+ + NADH | cytosol | 1.2.1.59, 1.2.1.12 | WP_004634496.1 | -
Phosphoglycerate kinase | 3-Phospho-D-glycerate + ATP <-> 3-Phospho-D-glyceroyl phosphate + ADP | cytosol | 2.7.2.3 | WP_077862160.1 | -
Transaldolase | Glyceraldehyde 3-phosphate + Sedoheptulose 7-phosphate <-> D-Erythrose 4-phosphate + D-Fructose 6-phosphate | cytosol | 2.2.1.2 | WP_112788900.1 or WP_143333124.1 | -
Transketolase | D-Erythrose 4-phosphate + D-Xylulose 5-phosphate <-> D-Fructose 6-phosphate + Glyceraldehyde 3-phosphate | cytosol | 2.2.1.1 | WP_143333540.1 | -
2,4-dihydroxyhept-2-ene-1,7-dioic acid aldolase | 2,4-Dihydroxyhept-2-enedioate -> Pyruvate + Succinic semialdehyde | cytosol | 4.1.2.-, 4.1.2.52 | - | -
Succinate-semialdehyde dehydrogenase (NADP) | H2O + NADP+ + Succinic semialdehyde -> 2 H+ + NADPH + Succinate | cytosol | 1.2.1.79, 1.2.1.16 | WP_143333377.1 | -
Glycolaldehyde dehydrogenase | Glycolaldehyde + H2O + NAD+ -> Glycolate + 2 H+ + NADH | cytosol | 1.2.1.21 | - | -
Glycine hydroxymethyltransferase, reversible | L-Serine + 5,6,7,8-Tetrahydrofolate <-> Glycine + H2O + 5,10-Methylenetetrahydrofolate | cytosol | 2.1.2.1 | WP_143333505.1 | -
Methylenetetrahydrofolate dehydrogenase (NADP) | 5,10-Methylenetetrahydrofolate + NADP+ <-> 5,10-Methenyltetrahydrofolate + NADPH | cytosol | 1.5.1.5 | WP_111949608.1 | -
5,10-methylenetetrahydrofolate reductase (NADH) | 2 H+ + 5,10-Methylenetetrahydrofolate + NADH -> 5-Methyltetrahydrofolate + NAD+ | cytosol | 1.5.1.20 | WP_004634637.1 | -
5,10-methylenetetrahydrofolate reductase (NADH) | H+ + 5,10-Methylenetetrahydrofolate + NADH -> 5-Methyltetrahydrofolate + NAD+ | cytosol | 1.5.1.20 | WP_004634637.1 | -
3-hydroxyadipyl-CoA dehydrogenase (NAD+) | (3S)-3-Hydroxyadipyl-CoA + NAD+ <-> H+ + NADH + 3-Oxoadipyl-CoA | cytosol | 1.1.1.35, 1.1.1.157 | - | -
3-oxoadipyl-CoA thiolase | CoA + 3-Oxoadipyl-CoA -> Acetyl-CoA + Succinyl-CoA | cytosol | 2.3.1.174, 2.3.1.16 | WP_143333907.1 | -
Tetrahydrodipicolinate succinylase | H2O + Succinyl-CoA + 2,3,4,5-Tetrahydrodipicolinate -> CoA + N-Succinyl-2-L-amino-6-oxoheptanedioate | cytosol | 2.3.1.117 | - | -
Succinyldiaminopimelate transaminase | 2-Oxoglutarate + N-Succinyl-LL-2,6-diaminoheptanedioate <-> L-Glutamate + N-Succinyl-2-L-amino-6-oxoheptanedioate | cytosol | 2.6.1.17 | - | -
Glutamine synthetase | ATP + L-Glutamate + Ammonium -> ADP + L-Glutamine + H+ + Phosphate | cytosol | 6.3.1.2 | WP_111951993.1 | -
Glutamate dehydrogenase (NADP) | L-Glutamate + H2O + NADP+ <-> 2-Oxoglutarate + H+ + NADPH + Ammonium | cytosol | 1.4.1.4, 1.4.1.13, 1.4.1.3 | WP_143333535.1 | -
2-Oxogluterate dehydrogenase | 2-Oxoglutarate + CoA + NAD+ -> CO2 + NADH + Succinyl-CoA | cytosol | 1.2.4.2, 1.8.1.4, 2.3.1.61, 1.2.1.52 | WP_111950218.1 | -
Glutamyl-tRNA synthetase | ATP + L-Glutamate + TRNA (Glu) -> AMP + L-Glutamyl-tRNA(Glu) + Diphosphate | cytosol | 6.1.1.17, 6.1.1.24, 6.1.1.- | WP_143332999.1 | -
Glutamyl-tRNA reductase | L-Glutamyl-tRNA(Glu) + H+ + NADPH -> L-Glutamate 1-semialdehyde + NADP+ + TRNA (Glu) | cytosol | 1.2.1.70 | - | -
Glutamate-1-semialdehyde aminotransferase | L-Glutamate 1-semialdehyde <-> 5-Amino-4-oxopentanoate | cytosol | 5.4.3.8 | - | -
Porphobilinogen synthase | 2 5-Amino-4-oxopentanoate -> H+ + 2 H2O + Porphobilinogen | cytosol | 4.2.1.24 | - | -
Hydroxymethylbilane synthase | H2O + 4 Porphobilinogen -> Hydroxymethylbilane + 4 Ammonium | cytosol | 2.5.1.61, 4.3.1.8 | - | -
Uroporphyrinogen-III synthase | Hydroxymethylbilane -> H2O + Uroporphyrinogen III | cytosol | 4.2.1.75 | - | -
4 hydroxyphenylacetate 3 monooxygenase nadh | H+ + NADH + O2 + 4-Hydroxyphenylacetate -> H2O + NAD+ + 3-4-Dihydroxyphenylacetate | cytosol | 1.14.14.9 | WP_111950413.1 | -
3 4 dihydroxyphenylacetate 2 3 dioxygenase | O2 + 3-4-Dihydroxyphenylacetate -> H+ + 2-Hydroxy-5-carboxymethylmuconate-Semialdehyde | cytosol | 1.13.11.15 | - | -
4 carboxy 2 hydroxymuconate 6 semialdehyde dehydrogenase | H2O + NAD+ + 2-Hydroxy-5-carboxymethylmuconate-Semialdehyde -> 2 H+ + NADH + 5-Carboxymethyl-2-hydroxymuconate | cytosol | 1.2.1.60, 1.1.1.312 | WP_004634719.1 | -
Hydroxypyruvate reductase (NADH) | H+ + Hydroxypyruvate + NADH -> (R)-Glycerate + NAD+ | cytosol | 1.1.1.81, 1.1.1.29, 1.1.1.26 | WP_143333018.1 | -
Glycerate kinase | ATP + (R)-Glycerate -> D-Glycerate 2-phosphate + ADP + H+ | cytosol | 2.7.1.165, 2.7.1.31 | WP_143333127.1 | -
Enolase | D-Glycerate 2-phosphate <-> H2O + Phosphoenolpyruvate | cytosol | 4.2.1.11 | WP_004634487.1 | -
Pyruvate kinase | ADP + H+ + Phosphoenolpyruvate -> ATP + Pyruvate | cytosol | 2.7.1.40 | WP_004635767.1 | -
Phosphoglycerate mutase | D-Glycerate 2-phosphate <-> 3-Phospho-D-glycerate | cytosol | 5.4.2.11, 5.4.2.1, 5.4.2.12 | WP_111949258.1 | -
Inositol 2-dehydrogenase | Myo-Inositol + NAD+ -> H+ + NADH + 2-Inosose | cytosol | 1.1.1.18 | WP_143333912.1 | -
6-phosphogluconolactonase | 6-phospho-D-glucono-1,5-lactone + H2O -> 6-Phospho-D-gluconate + H+ | cytosol | 3.1.1.31 | WP_143333080.1 | -
Phosphogluconate dehydrogenase | 6-Phospho-D-gluconate + NADP+ -> CO2 + NADPH + D-Ribulose 5-phosphate | cytosol | 1.1.1.351, 1.1.1.44 | WP_143333478.1 | -
Ribulose 5-phosphate 3-epimerase | D-Ribulose 5-phosphate <-> D-Xylulose 5-phosphate | cytosol | 5.1.3.1 | WP_143333289.1 | -
Propionyl-CoA carboxylase | ATP + Bicarbonate + Propanoyl-CoA -> ADP + H+ + (S)-Methylmalonyl-CoA + Phosphate | cytosol | 6.4.1.3 | - | -
L-rhamnose isomerase | L-Rhamnose <-> L-Rhamnulose | cytosol | 5.3.1.14 | - | -
Rhamnulokinase | ATP + L-Rhamnulose -> ADP + H+ + L-Rhamnulose 1-phosphate | cytosol | 2.7.1.5 | - | -
Sulfate adenylyltransferase | ATP + H+ + Sulfate -> Adenosine 5'-phosphosulfate + Diphosphate | cytosol | 2.7.7.4 | WP_004635545.1 | -
Adenylyl-sulfate kinase | Adenosine 5'-phosphosulfate + ATP -> ADP + H+ + 3'-Phosphoadenylyl sulfate | cytosol | 2.7.1.25 | - | -
Phosphoadenylyl-sulfate reductase (thioredoxin) | 3'-Phosphoadenylyl sulfate + Reduced thioredoxin -> 2 H+ + Adenosine 3',5'-bisphosphate + Sulfite + Oxidized thioredoxin | cytosol | 1.8.4.8 | WP_004635878.1 or WP_040377069.1 | -
Succinyl-diaminopimelate desuccinylase | H2O + N-Succinyl-LL-2,6-diaminoheptanedioate -> LL-2,6-Diaminoheptanedioate + Succinate | cytosol | 3.5.1.18 | WP_112767330.1 or WP_112788291.1 or WP_143333111.1 | -
Alcohol dehydrogenase  reverse rxn  acetaldehyde   ethanol | Acetaldehyde + H+ + NADH -> Ethanol + NAD+ | cytosol | 1.1.1.71, 1.1.1.1 | WP_111952043.1 | -
Alcohol dehydrogenase (ethanol) | Ethanol + NAD+ <-> Acetaldehyde + H+ + NADH | cytosol | 1.1.1.71, 1.1.1.1 | WP_111952043.1 | -

Genes: WP_143333907.1, WP_143333054.1, WP_112788999.1, WP_143333867.1, WP_112779027.1, WP_143333039.1, WP_143333038.1, WP_112779026.1, WP_077862727.1, WP_143333530.1, WP_111950218.1, WP_111952043.1, WP_004634731.1, WP_004634719.1, WP_004634720.1, WP_112787558.1, WP_112778781.1, WP_004634487.1, WP_004634742.1, WP_111949608.1, WP_143332981.1, WP_143332983.1, WP_004634496.1, WP_143333505.1, WP_111951993.1, WP_143333535.1, WP_143332999.1, WP_143333127.1, WP_143333478.1, WP_111950413.1, WP_143333018.1, WP_143333912.1, WP_004635074.1, WP_143333649.1, WP_077863063.1, WP_111951207.1, WP_004634637.1, WP_004635878.1, WP_040377069.1, WP_143333872.1, WP_143333137.1, WP_004635707.1, WP_143333583.1, WP_004635706.1, WP_111950428.1, WP_112790173.1, WP_077862160.1, WP_143333080.1, WP_111949258.1, WP_143333768.1, WP_004635767.1, WP_112767618.1, WP_143333289.1, WP_004635545.1, WP_112767330.1, WP_112788291.1, WP_143333111.1, WP_077862601.1, WP_143333377.1, WP_112788900.1, WP_143333124.1, WP_143333540.1, WP_077863339.1, WP_143333117.1